IL-11: a prominent pro-tumorigenic member of IL-6 family
IL-11: a prominent pro-tumorigenic member of IL-6 family. Sergei I. Grivennikov. Cancer Cell. ;24(2):10.1016/j.ccr.2013.07.018. PMC3855069, F1

A)Putoczki et al. study demonstrates the dominant importance of IL-11-gp130 signaling in models of CAC, CRC and GC. When models with the wild type gp130 are used, both IL-6 and IL-11 are required for tumor development. When models with the gp130Y757F mutant are used (indicated with a ‘red star’), the tumorigenesis is solely dependent on IL-11. IL-11-gp130 signaling is required for enhanced cell proliferation and resistance to apoptosis.B)Although STAT3 pathway is important to mediate effects of IL-11 signaling, gp130 is known to also regulate the mTORC1 pathway and the Ras/ERK pathway. The contribution of the mTORC1 pathway in GC and in CAC has been previously demonstrated, IL-6 and IL-11 mostly activate an overlapping set of genes in cancer, with only a few of them being more specific for IL-6 or for IL-11.

Automatic matches of the figure's words to Mus musculus gene names (unchecked): Gc, cac, Stat3, ras
